# MAP3K7+TAB1
Organism: Homo sapiens
Identifier: complex of O43318_Q15750

Regulation collected from pathway and interaction resources:
- Signalling regulators without a cited paper, each activates MAP3K7+TAB1: RIPK1+TRADD+TRAF2, RIPK1+TRADD+TRAF5, TRADD+TRAF6 [KEGG-MEDICUS]

Intercellular roles and location: intracellular